Candidate Homo sapiens genes, from OCR of the figure and alias matching: CDK2, ATM, ATR, BID, E2F1, MYC, CASP9, PERP, AIFM2, TNF, TRA, PTEN, TSC2, MDM2, COP1, FADD, CYLD, PYGL, MTOR, LOX, H2AX, MLKL

Caption: Representative enriched cell death related pathways: (A) the p53 signaling pathway; (B) necroptosis. The color scale represents the log2FC value for each gene, with red indicating up-regulation and green indicating down-regulation
Paper: Long-Term Heat Stress Triggers Immune Activation and Cell Death Remodeling in the Brain of Largemouth Bass (Micropterus salmoides). Qinghui Meng, et al. Animals (Basel). 2025 Nov;15(21). PMC12610153, F5
Pathway figure: Representative enriched cell death related pathways: (A) the p53 signaling pathway; (B) necroptosis
